# protein RED1
KEGG ortholog K12777
Symbol: RED1

Pathways
  Meiosis - yeast (map04113)

Genes in model organisms
  Saccharomyces cerevisiae (budding yeast): RED1

References
  Hochwagen A and Amon A. Checking your breaks: surveillance mechanisms of meiotic recombination. Curr Biol 16:R217-28 (2006) doi:10.1016/j.cub.2006.03.009
  Eichinger CS and Jentsch S. Synaptonemal complex formation and meiotic checkpoint signaling are linked to the lateral element protein Red1. Proc Natl Acad Sci U S A 107:11370-5 (2010) doi:10.1073/pnas.1004248107
